Pathway figure: Core Steps to the Azaphilone Family of Fungal Natural Products
Paper: Core Steps to the Azaphilone Family of Fungal Natural Products. Katherine Williams, et al. Chembiochem. 2021 Nov 3;22(21):3027-3036. PMC8596599, F6

Caption: A) Trigazaphilones BGC, core genes required for azaphilone biosynthesis, as well as diversification genes are shown. B) Scheme showing proposed trigazaphilones biosynthetic pathway.
